A lipid-related gene of Caenorhabditis elegans (LIPID MAPS Proteome Database).

EC Number: 3.2.1.45
Catalytic Activity: D-glucosyl-N-acylsphingosine + H(2)O = D- glucose + N-acylsphingosine.
Pathway: Lipid metabolism; sphingolipid metabolism.
Similarity: Belongs to the glycosyl hydrolase 30 family. {ECO:0000305}.
KEGG pathways: Lysosome; Metabolic pathways; Sphingolipid metabolism
GO function: glucosylceramidase activity (IEA)
GO process: carbohydrate metabolic process (IEA); sphingolipid metabolic process (IEA)
Domains: Glycoside hydrolase superfamily; Glycoside hydrolase, catalytic domain; Glycoside hydrolase, family 30; Glycosyl hydrolase, family 13, all-beta

Together, these records describe gba-1, Protein GBA-1 (Caenorhabditis elegans).